Caption: Pathway engineering in Saccharomyces cerevisiae BTCC3 by introducing an exogenous LDH gene to enable lactic acid generation and disrupting PDC1/5 genes to reduce metabolic flux to ethanol (a) using genome-integrative plasmids shown (b). BlpI, PflFI and KpnI indicate restriction enzymes used to digest the plasmids. Blue regions indicate the overlapping sequence of PDC 1/5 genes to the genome.
Paper: Harnessing originally robust yeast for rapid lactic acid bioproduction without detoxification and neutralization. Radityo Pangestu, et al. Sci Rep. 2022;12:13645. PMC9372150, F3
Pathway figure: Harnessing originally robust yeast for rapid lactic acid bioproduction without detoxification and neutralization
